Source: MetaCyc pathway diagram

Processes:
1. dhurrin + H2O => (S)-4-hydroxymandelonitrile + D-glucopyranose
   catalysed by: cyanogenic β-glucosidase dhurrinase 2; dhurrinase β-glucosidase
2. (S)-4-hydroxymandelonitrile => hydrogen cyanide + 4-hydroxybenzaldehyde
   catalysed by: hydroxynitrile lyase

Pathway name: dhurrin degradation

Identifier: PWY-5976
